Streptomyces_clavuligerus_model_Sclav_iLT1021_xml (BioModels MODEL2408210002): Reactions with no subsystem (part 1 of 6)
Organism: Streptomyces clavuligerus
1009 reactions and 940 genes.

- Potassium ⇌ in the extracellular. EX k, encoded by SCLAV1824.
- D-Fructose 1-phosphate → Dihydroxyacetone phosphate + D-Glyceraldehyde in the cytoplasm. Rxn0006, encoded by SCLAV2648.
- D-Fructose 1,6-bisphosphate ⇌ Dihydroxyacetone phosphate + Glyceraldehyde 3-phosphate in the cytoplasm. Rxn0085, encoded by SCLAV2648.
- Dihydroxyacetone phosphate ⇌ Glyceraldehyde 3-phosphate in the cytoplasm. Rxn0086, encoded by SCLAV1146.
- NAD+ + Phosphate + Glyceraldehyde 3-phosphate ⇌ H+ + NADH + 3-Phospho-D-glyceroyl phosphate in the cytoplasm. Rxn0087, encoded by SCLAV1148 or SCLAV5509.
- ADP C10H12N5O10P2 + 3-Phospho-D-glyceroyl phosphate ⇌ ATP C10H12N5O13P3 + 3-Phospho-D-glycerate in the cytoplasm. Rxn0088, encoded by SCLAV1147.
- 3-Phospho-D-glycerate ⇌ D-Glycerate 2-phosphate in the cytoplasm. Rxn0089, encoded by SCLAV1747 or SCLAV1803 or SCLAV1867 or SCLAV2680 or SCLAV3219 or SCLAV4281.
- D-Glycerate 2-phosphate ⇌ H2O + Phosphoenolpyruvate in the cytoplasm. Rxn0090, encoded by SCLAV2214.
- H+ + ADP C10H12N5O10P2 + Phosphoenolpyruvate → ATP C10H12N5O13P3 + Pyruvate in the cytoplasm. Rxn0091, encoded by SCLAV1203 or SCLAV4329.
- Lipoamide C8H15NOS2 + Pyruvate → CO2 + S-Acetyldihydrolipoamide in the cytoplasm. Rxn0092, encoded by SCLAV1401 or SCLAV1613 or SCLAV2977 or SCLAV2978 or SCLAV2997 or SCLAV2998.
- H+ + CoA + S-Acetyldihydrolipoamide → Dihydrolipoamide C8H17NOS2 + Acetyl-CoA in the cytoplasm. Rxn0093, encoded by SCLAV2979 or SCLAV2999 or SCLAV0456.
- CoA + L-2-Amino-3-oxobutanoate ⇌ Acetyl-CoA + Glycine in the cytoplasm. Rxn0055, encoded by SCLAV5689 or SCLAVp0567.
- H2O + Acetyl-CoA + Oxaloacetate ⇌ H+ + CoA + Citrate in the cytoplasm. Rxn0095, encoded by SCLAV1907 or SCLAV3411 or SCLAV4705 or SCLAVp0015.
- Citrate ⇌ Isocitrate in the cytoplasm. Rxn0096, encoded by SCLAV4830.
- NADP+ + Isocitrate ⇌ CO2 + 2-Oxoglutarate + NADPH in the cytoplasm. Rxn0097, encoded by SCLAV0808.
- 4-Aminobutanoate + 2-Oxoglutarate → L-Glutamate + Succinic semialdehyde in the cytoplasm. Rxn0022, encoded by SCLAV4585.
- H+ + L-Glutamate → 4-Aminobutanoate + CO2 in the cytoplasm. Rxn0021, encoded by SCLAV2421.
- 2-Oxoglutarate + Beta-Alanine ⇌ L-Glutamate + Malonate semialdehyde in the cytoplasm. Rxn0052, encoded by SCLAV4585.
- 2-Oxoglutarate + L-Tyrosine ⇌ L-Glutamate + 3-(4-Hydroxyphenyl)pyruvate in the cytoplasm. Rxn0066, encoded by SCLAV1070 or SCLAV1261 or SCLAV2859.
- O2 + 3-(4-Hydroxyphenyl)pyruvate → CO2 + Homogentisate C8H7O4 in the cytoplasm. Rxn0067, encoded by SCLAV2046.
- O2 + Homogentisate C8H7O4 → H+ + 4 Maleylacetoacetate C8H6O6 in the cytoplasm. Rxn0068, encoded by SCLAV0929 or SCLAVp1215.
- 2-Oxoglutarate + L-Phenylalanine ⇌ L-Glutamate + Phenylpyruvate in the cytoplasm. Rxn0070, encoded by SCLAVp1177 or SCLAV0774 or SCLAV4463 or SCLAV0974.
- ATP C10H12N5O13P3 + L-Glutamate + Ammonium → H+ + ADP C10H12N5O10P2 + Phosphate + L-Glutamine in the cytoplasm. Rxn0148, encoded by SCLAV0834 or SCLAV1416 or SCLAV1431 or SCLAV1473 or SCLAV4796 or SCLAVp1452.
- H+ + NADH + 2-Oxoglutarate + L-Glutamine → NAD+ + 2 L-Glutamate in the cytoplasm. Rxn0149, encoded by SCLAV1230 and SCLAV1231.
- H+ + 2-Oxoglutarate + NADPH + Ammonium ⇌ H2O + L-Glutamate + NADP+ in the cytoplasm. Rxn0150, encoded by SCLAV5247.
- ATP C10H12N5O13P3 + L-Glutamate → ADP C10H12N5O10P2 + L-Glutamate 5-phosphate in the cytoplasm. Rxn0151, encoded by SCLAV1758.
- H+ + NADH + L-Glutamate 5-phosphate → NAD+ + L-Glutamate 5-semialdehyde + Phosphate in the cytoplasm. Rxn0758, no gene assigned.
- H2O + NADP+ + L-Glutamate 5-semialdehyde → 2 H+ + L-Glutamate + NADPH in the cytoplasm. Rxn0791, encoded by SCLAV4445.
- L-Glutamate + N-Acetyl-L-glutamate 5-semialdehyde → 2-Oxoglutarate + N2-Acetyl-L-ornithine in the cytoplasm. Rxn0155, encoded by SCLAV0798.
- L-Glutamate + N2-Acetyl-L-ornithine → L Ornithine C5H13N2O2 + N-Acetyl-L-glutamate in the cytoplasm. Rxn0763, encoded by SCLAV4193 or SCLAVp1077.
- ATP C10H12N5O13P3 + N-Acetyl-L-glutamate → ADP C10H12N5O10P2 + N-Acetyl-L-glutamyl 5-phosphate in the cytoplasm. Rxn0153, encoded by SCLAV0799 and SCLAV0801.
- H+ + NADPH + N-Acetyl-L-glutamyl 5-phosphate → NADP+ + Phosphate + N-Acetyl-L-glutamate 5-semialdehyde in the cytoplasm. Rxn0154, encoded by SCLAV0801.
- 2-Oxoglutarate + L Ornithine C5H13N2O2 → L-Glutamate + L-Glutamate 5-semialdehyde in the cytoplasm. Rxn0025, encoded by SCLAV0222 or SCLAV3756.
- L-Glutamate 5-semialdehyde → H+ + H2O + 1-Pyrroline-5-carboxylate in the cytoplasm. Rxn0928, no gene assigned.
- H+ + NADH + NADPH + 1-Pyrroline-5-carboxylate ⇌ NAD+ + NADP+ + L-Proline in the cytoplasm. Rxn0152, encoded by SCLAV2360.
- NADP+ + L-Proline → 2 H+ + NADPH + 1-Pyrroline-5-carboxylate in the cytoplasm. Rxn0671, encoded by SCLAV2360.
- NAD+ + 2 H2O + 1-Pyrroline-5-carboxylate → H+ + NADH + L-Glutamate in the cytoplasm. Rxn0670, encoded by SCLAV4445.
- L-Glutamate + 3-Methyl-2-oxobutanoate → 2-Oxoglutarate + L-Valine in the cytoplasm. Rxn0162, encoded by SCLAV0774 or SCLAV4463.
- 2-Oxoglutarate + CoA + 2 Ferricytochrome c C42H52FeN8O6S2 ⇌ H+ + CO2 + Succinyl-CoA + 2 Ferrocytochrome c C42H53FeN8O6S2 in the cytoplasm. Rxn0099, encoded by SCLAV0465 or SCLAV0466 or SCLAV3593 or SCLAV3594.
- 8 H+ + Sulfite + 6 Ferrocytochrome c C42H53FeN8O6S2 → 3 H2O + Hydrogen sulfide + 6 Ferricytochrome c C42H52FeN8O6S2 in the cytoplasm. Rxn0075, encoded by SCLAV4899.
- 2 Ferricytochrome c C42H52FeN8O6S2 + D-Lactate → 2 H+ + Pyruvate + 2 Ferrocytochrome c C42H53FeN8O6S2 in the cytoplasm. Rxn0857, encoded by SCLAVp0722.
- 8 H+ + 6 Ferrocytochrome c C42H53FeN8O6S2 + Nitrite → 2 H2O + Ammonium + 6 Ferricytochrome c C42H52FeN8O6S2 in the cytoplasm. Rxn0076, encoded by SCLAV4899.
- ATP C10H12N5O13P3 + Phosphate + Pyruvate → H+ + Diphosphate + AMP C10H12N5O7P + Phosphoenolpyruvate in the cytoplasm. Rxn0106, encoded by SCLAV1689 or SCLAV5441.
- H2O + CO2 + Phosphoenolpyruvate → H+ + Phosphate + Oxaloacetate in the cytoplasm. Rxn0134, encoded by SCLAV2248.
- NAD+ + L-Malate ⇌ H+ + NADH + Oxaloacetate in the cytoplasm. Rxn0102, encoded by SCLAV3742.
- GTP C10H12N5O14P3 + Oxaloacetate → CO2 + Phosphoenolpyruvate + GDP C10H12N5O11P2 in the cytoplasm. Rxn0133, encoded by SCLAV3873.
- H2O + Phosphoenolpyruvate + D-Erythrose 4-phosphate → Phosphate + 2-Dehydro-3-deoxy-D-arabino-heptonate 7-phosphate in the cytoplasm. Rxn0209, encoded by SCLAV1331.
- 2-Dehydro-3-deoxy-D-arabino-heptonate 7-phosphate → Phosphate + 3-Dehydroquinate in the cytoplasm. Rxn0210, encoded by SCLAV0725 and SCLAV0726 and SCLAVp0971.
- 3-Dehydroquinate → H2O + 3-Dehydroshikimate in the cytoplasm. Rxn0211, encoded by SCLAV0724.
- H+ + NADPH + 3-Dehydroshikimate → NADP+ + Shikimate in the cytoplasm. Rxn0212, encoded by SCLAV0728.
- ATP C10H12N5O13P3 + Shikimate → H+ + ADP C10H12N5O10P2 + Shikimate 5-phosphate in the cytoplasm. Rxn0213, encoded by SCLAV0726.
- Phosphoenolpyruvate + Shikimate 5-phosphate → Phosphate + 5-O-(1-Carboxyvinyl)-3-phosphoshikimate in the cytoplasm. Rxn0214, encoded by SCLAV4077.
- 5-O-(1-Carboxyvinyl)-3-phosphoshikimate → Phosphate + Chorismate in the cytoplasm. Rxn0215, encoded by SCLAV0727.
- L-Glutamine + Chorismate → H+ + L-Glutamate + Pyruvate + Anthranilate in the cytoplasm. Rxn0216, encoded by SCLAV1250.
- Anthranilate + 5-Phospho-alpha-D-ribose 1-diphosphate → Diphosphate + N-(5-Phospho-D-ribosyl)anthranilate in the cytoplasm. Rxn0217, encoded by SCLAV1363 or SCLAVp1299.
- N-(5-Phospho-D-ribosyl)anthranilate → 1-(2-Carboxyphenylamino)-1-deoxy-D-ribulose 5-phosphate in the cytoplasm. Rxn0218, encoded by SCLAV1257.
- H+ + 1-(2-Carboxyphenylamino)-1-deoxy-D-ribulose 5-phosphate → H2O + CO2 + C'-(3-Indolyl)-glycerol 3-phosphate in the cytoplasm. Rxn0219, encoded by SCLAV1246 or SCLAVp1294.
- L-Serine + C'-(3-Indolyl)-glycerol 3-phosphate → H2O + Glyceraldehyde 3-phosphate + L-Tryptophan in the cytoplasm. Rxn0220, encoded by SCLAV1243 or SCLAV1244 or SCLAVp1298.
- Alpha-D-Ribose 5-phosphate + D-Xylulose 5-phosphate ⇌ Glyceraldehyde 3-phosphate + Sedoheptulose 7-phosphate in the cytoplasm. Rxn0126, encoded by SCLAV1133 or SCLAV4962 or SCLAV5490 or SCLAVp0713 or SCLAVp0714.
- D-Xylulose 5-phosphate + D-Erythrose 4-phosphate ⇌ D-Fructose 6-phosphate + Glyceraldehyde 3-phosphate in the cytoplasm. Rxn0127, encoded by SCLAV1133 or SCLAV4962 or SCLAV5490 or SCLAVp0713 or SCLAVp0714.
- D-Mannose 6-phosphate ⇌ D-Fructose 6-phosphate in the cytoplasm. Rxn0008, encoded by SCLAV2109.
- Beta D glucose 6 phosphate C6H11O9P ⇌ D-Fructose 6-phosphate in the cytoplasm. Rxn0082, encoded by SCLAV1142.
- ATP C10H12N5O13P3 + D-Fructose 6-phosphate → H+ + ADP C10H12N5O10P2 + D-Fructose 1,6-bisphosphate in the cytoplasm. Rxn0083, encoded by SCLAV0508 or SCLAV1333 or SCLAV4332.
- H2O + D-Fructose 1,6-bisphosphate → D-Fructose 6-phosphate + Phosphate in the cytoplasm. Rxn0084, encoded by SCLAV3951.
- Glyceraldehyde 3-phosphate + Sedoheptulose 7-phosphate ⇌ D-Fructose 6-phosphate + D-Erythrose 4-phosphate in the cytoplasm. Rxn0128, encoded by SCLAV1134.
- Sedoheptulose 1,7-bisphosphate ⇌ Dihydroxyacetone phosphate + D-Erythrose 4-phosphate in the cytoplasm. Rxn0795, encoded by SCLAV2648.
- H+ + Dihydroxyacetone phosphate + NADH → Glycerol 3-phosphate + NAD+ in the cytoplasm. Rxn0297, encoded by SCLAV4508.
- Glycerol 3-phosphate + Menaquinone 8 → Dihydroxyacetone phosphate + Menaquinol 8 in the cytoplasm. Rxn0002, encoded by SCLAV0879 or SCLAV3704.
- L-Fuculose 1-phosphate ⇌ Dihydroxyacetone phosphate + L-Lactaldehyde in the cytoplasm. Rxn0536, encoded by SCLAV1059.
- Dihydroxyacetone phosphate + Iminoaspartate → 2 H2O + Phosphate + Quinolinate in the cytoplasm. Rxn0708, encoded by SCLAV1378.
- 2 H+ + 5-Phospho-alpha-D-ribose 1-diphosphate + Quinolinate → Diphosphate + CO2 + Nicotinate D-ribonucleotide in the cytoplasm. Rxn0321, encoded by SCLAV2393.
- ATP C10H12N5O13P3 + H+ + Nicotinate D-ribonucleotide → Diphosphate + Deamino-NAD+ in the cytoplasm. Rxn0323, encoded by SCLAV1750.
- ATP C10H12N5O13P3 + H2O + L-Glutamine + Deamino-NAD+ → H+ + NAD+ + Diphosphate + L-Glutamate + AMP C10H12N5O7P in the cytoplasm. Rxn0324, encoded by SCLAV1480.
- L-Glutamate + (S)-3-Methyl-2-oxopentanoate → 2-Oxoglutarate + L-Isoleucine in the cytoplasm. Rxn0167, encoded by SCLAV0774 or SCLAV4463.
- L-Glutamate + Oxaloacetate ⇌ 2-Oxoglutarate + L-Aspartate in the cytoplasm. Rxn0172, encoded by SCLAV0320 or SCLAV2654 or SCLAV2735 or SCLAV3875 or SCLAVp1070.
- 2-Oxoglutarate + Thiamine diphosphate → CO2 + chpthpp in the cytoplasm. Rxn0418, encoded by SCLAV4132.
- chpthpp + lpame → Thiamine diphosphate + sdhlame in the cytoplasm. Rxn0419, encoded by SCLAV4132.
- CoA + sdhlame ⇌ Succinyl-CoA + dhlame in the cytoplasm. Rxn0420, encoded by SCLAV1399 or SCLAVp1444.
- NAD+ + dhlame ⇌ H+ + NADH + lpame in the cytoplasm. Rxn0421, encoded by SCLAV1398 or SCLAV3827.
- mmcoa_R ⇌ Succinyl-CoA in the cytoplasm. Rxn0036, encoded by SCLAV0244 or SCLAV0245 or SCLAV3724 or SCLAV3780 or SCLAV4321 or SCLAV5059.
- ADP C10H12N5O10P2 + Phosphate + Succinyl-CoA ⇌ ATP C10H12N5O13P3 + Succinate + CoA in the cytoplasm. Rxn0100, encoded by SCLAV3730 and SCLAV3731.
- H2O + Succinic semialdehyde + NADP+ ⇌ 2 H+ + NADPH + Succinate in the cytoplasm. Rxn0023, encoded by SCLAV0239 or SCLAV3708 or SCLAVp0993.
- Methylisocitrate ⇌ Succinate + Pyruvate in the cytoplasm. Rxn0606, encoded by SCLAVp0016.
- NAD+ + L-Malate ⇌ NADH + CO2 + Pyruvate in the cytoplasm. Rxn0107, encoded by SCLAV2067 or SCLAV4122.
- Menaquinone 8 + H2O + Pyruvate → Menaquinol 8 + CO2 + Acetate in the cytoplasm. Rxn0108, encoded by SCLAV4928.
- ATP C10H12N5O13P3 + CoA + Acetate → Diphosphate + Acetyl-CoA + AMP C10H12N5O7P in the cytoplasm. Rxn0104, encoded by SCLAV2556 or SCLAV4986.
- H2O + Acetyl-CoA + Glyoxylate → H+ + CoA + L-Malate in the cytoplasm. Rxn0136, encoded by SCLAV5001 or SCLAVp0928.
- H2O + Fumarate ⇌ L-Malate in the cytoplasm. Rxn0101, encoded by SCLAV3946 and SCLAV3948.
- H2O + Acetyl-CoA + 3-Methyl-2-oxobutanoate → H+ + CoA + 3-Carboxy-3-hydroxy-4-methylpentanoate in the cytoplasm. Rxn0168, encoded by SCLAV1707 or SCLAV4478.
- 3-Carboxy-3-hydroxy-4-methylpentanoate ⇌ 3-Carboxy-2-hydroxy-4-methylpentanoate in the cytoplasm. Rxn0169, encoded by SCLAV4501 and SCLAV4502.
- NAD+ + 3-Carboxy-2-hydroxy-4-methylpentanoate → H+ + NADH + 3-Carboxy-4-methyl-2-oxopentanoate in the cytoplasm. Rxn0170, encoded by SCLAV4462 or SCLAV5635.
- H+ + 3-Carboxy-4-methyl-2-oxopentanoate → CO2 + 4-Methyl-2-oxopentanoate in the cytoplasm. Rxn0825, encoded by SCLAV0774 or SCLAV4463.
- Lipoamide C8H15NOS2 + 4-Methyl-2-oxopentanoate → CO2 + S 3 Methylbutanoyl dihydrolipoamide C13H25NO2S2 in the cytoplasm. Rxn0038, encoded by SCLAV1401 or SCLAV1613 or SCLAV2977 or SCLAV2978 or SCLAV2997 or SCLAV2998.
- H+ + CoA + S 3 Methylbutanoyl dihydrolipoamide C13H25NO2S2 → 2-Methylbutanoyl-CoA + Dihydrolipoamide C8H17NOS2 in the cytoplasm. Rxn0039, encoded by SCLAV2979 or SCLAV2999 or SCLAV0456.
- Menaquinone 8 + 2-Methylbutanoyl-CoA → Menaquinol 8 + Trans-2-Methylbut-2-enoyl-CoA in the cytoplasm. Rxn0031, encoded by SCLAV0917 or SCLAV1938.
- H2O + Trans-2-Methylbut-2-enoyl-CoA → (S)-3-Hydroxy-2-methylbutyryl-CoA in the cytoplasm. Rxn0032, encoded by SCLAV0164 or SCLAV1053 or SCLAV1217 or SCLAV3409 or SCLAV3450 or SCLAV3838 or SCLAV4002 or SCLAV4367 or SCLAV4816 or SCLAVp0935 or SCLAVp0937 or SCLAV5210.
- NAD+ + (S)-3-Hydroxy-2-methylbutyryl-CoA → H+ + NADH + 2-Methyl-3-acetoacetyl-CoA in the cytoplasm. Rxn0033, encoded by SCLAVp0929.
- CoA + 2-Methyl-3-acetoacetyl-CoA → Acetyl-CoA + Propanoyl-CoA in the cytoplasm. Rxn0034, encoded by SCLAV0161 or SCLAV1223 or SCLAV1564 or SCLAV2201 or SCLAV4309 or SCLAV5209 or SCLAV1544 or SCLAV4845.
- 2 Acetyl-CoA ⇌ CoA + Acetoacetyl-CoA in the cytoplasm. Rxn0292, encoded by SCLAV0161 or SCLAV1223 or SCLAV1564 or SCLAV2201 or SCLAV4309 or SCLAV5209.
- H+ + NADPH + Acetoacetyl-CoA ⇌ NADP+ + (S)-3-Hydroxybutanoyl-CoA in the cytoplasm. Rxn0117, encoded by SCLAV0815 or SCLAV2974 or SCLAV4293 and SCLAV0010 and SCLAV5064.
- H2O + Crotonoyl-CoA ⇌ (S)-3-Hydroxybutanoyl-CoA in the cytoplasm. Rxn0118, encoded by SCLAV0164 or SCLAV1053 or SCLAV1217 or SCLAV3409 or SCLAV3450 or SCLAV3838 or SCLAV4002 or SCLAV4367 or SCLAV4816 or SCLAVp0935 or SCLAVp0937 or SCLAV5210 or SCLAV5221 or SCLAV4844.
- Acetyl-CoA + Anthranilate → CoA + N-Acetylanthranilate in the cytoplasm. Rxn0379, encoded by SCLAV1739.
- L-Glutamate + Acetyl-CoA → H+ + CoA + N-Acetyl-L-glutamate in the cytoplasm. Rxn0382, encoded by SCLAV0800 or SCLAV2388.
- Acetyl-CoA + ACP ⇌ CoA + Acetyl-ACP in the cytoplasm. Rxn0390, encoded by SCLAV1628 or SCLAVp0566 or SCLAVp0511 or SCLAV0454 or SCLAV1626 or SCLAV5117 or SCLAVp0514.
- H+ + Malonyl-[acyl-carrier protein] + Acetyl-ACP → CO2 + ACP + Acetoacetyl-ACP in the cytoplasm. Rxn0591, encoded by SCLAV1628 or SCLAVp0566.
- ACP + Malonyl CoA C24H33N7O19P3S ⇌ CoA + Malonyl-[acyl-carrier protein] in the cytoplasm. Rxn0608, encoded by SCLAV1625 or SCLAV0015 or SCLAV0453 or SCLAVp1233 or SCLAVp1350.
- H+ + Malonyl-[acyl-carrier protein] + Octanoyl-ACP (n-C8:0ACP) → CO2 + ACP + 3-Oxodecanoyl-[acyl-carrier protein] in the cytoplasm. Rxn0366, encoded by SCLAVp0566 or SCLAV1628 or SCLAVp0511 or SCLAV0454 or SCLAV1626 or SCLAV5117 or SCLAVp0514.
- H+ + NADPH + 3-Oxodecanoyl-[acyl-carrier protein] ⇌ NADP+ + (R)-3-Hydroxydecanoyl-[acyl-carrier protein] in the cytoplasm. Rxn0354, encoded by SCLAV0586 or SCLAV0587 or SCLAV1028 or SCLAV1225 or SCLAV5413 or SCLAVp1138 or SCLAV0552 or SCLAV1047 or SCLAV1280 or SCLAV1404 or SCLAV1437 or SCLAV1865 or SCLAV1875 or SCLAV2295 or SCLAV5309 or SCLAV5458 or SCLAV5600 or SCLAVp0681 or SCLAVp1002 or SCLAVp1083 or SCLAVp1236 or SCLAVp1484 or SCLAVp1580 or SCLAVp0511 or SCLAV0454 or SCLAV1626 or SCLAV5117 or SCLAVp0514.
- Propanoyl-CoA + ACP → CoA + ppACP in the cytoplasm. Rxn0944, no gene assigned.
- 12 NADPH + 6 Malonyl-[acyl-carrier protein] + ppACP → 6 CO2 + 12 NADP+ + 6 ACP + hpdecACP in the cytoplasm. Rxn0945, no gene assigned.
- 0.146 Menaquinone 8 + 0.188 NAD+ + 0.168 NADP+ + 0.163 CoA + 0.281 5,6,7,8-Tetrahydrofolate + 0.159 FAD + 0.012 ACP + 0.274 FMN C17H19N4O9P → SMALL_MOLECULES in the cytoplasm. Rxn0955, no gene assigned.
- 0.0426 Trehalose + 0.474 Protein + 0.0573 RNA + 0.0327 DNA + 0.056 PHOSPHOLIPID + 0.084 TAG + 0.03 SMALL_MOLECULES + 0.095 PEPTIDOGLYCAN + 0.0873 CARBOHYDRATE + 0.065 TEICH → BIOMASS in the cytoplasm. Rxn0959, no gene assigned.
- 0.294 hpdecACP + 0.094 Myristoyl-ACP (n-C14:0ACP) + 0.057 Cis-octadec-11-enoyl-[acyl-carrier protein] (n-C18:1) + agly3p + 0.262 Palmitoyl-ACP (n-C16:0ACP) + 0.293 hhpdecACP → ACP + 1,2-dioctadec-11-enoyl-sn-glycerol 3-phosphate in the cytoplasm. Rxn0293, encoded by SCLAV0517 or SCLAV0791 or SCLAV1336.
- H+ + CTP C9H12N3O14P3 + 1,2-dioctadec-11-enoyl-sn-glycerol 3-phosphate ⇌ Diphosphate + CDP-1,2-dioctadec-11-enoylglycerol in the cytoplasm. Rxn0294, encoded by SCLAV4560.
- L-Serine + CDP-1,2-dioctadec-11-enoylglycerol ⇌ H+ + CMP C9H12N3O8P + Phosphatidylserine (dioctadec-11-enoyl, n-C18:1) in the cytoplasm. Rxn0295, encoded by SCLAV5054.
- ATP C10H12N5O13P3 + CMP C9H12N3O8P ⇌ ADP C10H12N5O10P2 + CDP C9H12N3O11P2 in the cytoplasm. Rxn0243, encoded by SCLAV0973 or SCLAV4512.
- ATP C10H12N5O13P3 + CDP C9H12N3O11P2 ⇌ ADP C10H12N5O10P2 + CTP C9H12N3O14P3 in the cytoplasm. Rxn0234, encoded by SCLAV1778 or SCLAV1882 or SCLAV3080.
- H+ + CTP C9H12N3O14P3 + 2-C-methyl-D-erythritol 4-phosphate → Diphosphate + 4-(cytidine 5'-diphospho)-2-C-methyl-D-erythritol in the cytoplasm. Rxn0301, encoded by SCLAV3225.
- ATP C10H12N5O13P3 + 4-(cytidine 5'-diphospho)-2-C-methyl-D-erythritol → H+ + ADP C10H12N5O10P2 + 2-phospho-4-(cytidine 5'-diphospho)-2-C-methyl-D-erythritol in the cytoplasm. Rxn0302, encoded by SCLAV2268.
- 2-phospho-4-(cytidine 5'-diphospho)-2-C-methyl-D-erythritol → CMP C9H12N3O8P + 2-C-methyl-D-erythritol 2,4-cyclodiphosphate in the cytoplasm. Rxn0303, encoded by SCLAV3226.
- H+ + NADH + 2-C-methyl-D-erythritol 2,4-cyclodiphosphate → NAD+ + H2O + 1-hydroxy-2-methyl-2-(E)-butenyl 4-diphosphate in the cytoplasm. Rxn0304, encoded by SCLAV4592.
- H+ + NADH + 1-hydroxy-2-methyl-2-(E)-butenyl 4-diphosphate → NAD+ + H2O + Dimethylallyl diphosphate in the cytoplasm. Rxn0480, encoded by SCLAV3957.
- Isopentenyl diphosphate ⇌ Dimethylallyl diphosphate in the cytoplasm. Rxn0305, encoded by SCLAV5224 or SCLAVp1562.
- Isopentenyl diphosphate + Dimethylallyl diphosphate → Diphosphate + Geranyl diphosphate in the cytoplasm. Rxn0306, encoded by SCLAV5236 or SCLAV4108 or SCLAV0061 or SCLAV0513 or SCLAV4756 or SCLAV5674.
- Isopentenyl diphosphate + Geranyl diphosphate → Diphosphate + Farnesyl diphosphate in the cytoplasm. Rxn0307, encoded by SCLAV5236 or SCLAV4108 or SCLAV0061 or SCLAV0513 or SCLAV4756 or SCLAV5674.
- Isopentenyl diphosphate + Farnesyl diphosphate → Diphosphate + Geranylgeranyl diphosphate C20H33O7P2 in the cytoplasm. Rxn0308, encoded by SCLAV5236 or SCLAV4108 or SCLAV0061 or SCLAV0513 or SCLAV4756 or SCLAV5674.
- Isopentenyl diphosphate + Geranylgeranyl diphosphate C20H33O7P2 → Diphosphate + pppp in the cytoplasm. Rxn0309, encoded by SCLAV5236 or SCLAV4108 or SCLAV0061 or SCLAV0513 or SCLAV4756 or SCLAV5674.
- H2O + Farnesyl diphosphate + Protoheme C34H30FeN4O4 → Diphosphate + Heme O C49H56FeN4O5 in the cytoplasm. Rxn0582, encoded by SCLAV3546.
- 5 Isopentenyl diphosphate + Farnesyl diphosphate → 5 Diphosphate + All-trans-Octaprenyl diphosphate in the cytoplasm. Rxn0666, encoded by SCLAV3494 or SCLAV3546 or SCLAV5127 or SCLAV5359 or SCLAVp0487 or SCLAV0061 or SCLAV0513 or SCLAV4756 or SCLAV5674.
- All-trans-Octaprenyl diphosphate + 4-Hydroxybenzoate → Diphosphate + 3-Octaprenyl-4-hydroxybenzoate in the cytoplasm. Rxn0578, encoded by SCLAV3494 or SCLAV3546 or SCLAV5127 or SCLAV5359 or SCLAVp0487 or SCLAV0061 or SCLAV0513 or SCLAV4756 or SCLAV5674.
- H+ + 3-Octaprenyl-4-hydroxybenzoate → CO2 + 2-Octaprenylphenol in the cytoplasm. Rxn0669, encoded by SCLAV1948 or SCLAV3545 or SCLAV3547 or SCLAVp1566.
- H+ + All-trans-Octaprenyl diphosphate + 1,4-Dihydroxy-2-naphthoate → Diphosphate + CO2 + 2-Demethylmenaquinol 8 in the cytoplasm. Rxn0938, encoded by SCLAV0089.
- S-Adenosyl-L-methionine + 2-Demethylmenaquinol 8 → H+ + Menaquinol 8 + S-Adenosyl-L-homocysteine in the cytoplasm. Rxn0440, encoded by SCLAV0077 or SCLAV0700 or SCLAV0778 or SCLAV1303 or SCLAV1567 or SCLAV1726 or SCLAV2269 or SCLAV2675 or SCLAV3229 or SCLAV3559 or SCLAV4561.
- H2O + S-Adenosyl-L-homocysteine → L-Homocysteine + Adenosine in the cytoplasm. Rxn0201, encoded by SCLAV2107 or SCLAVp0379.
- Adenine + Alpha-D-Ribose 1-phosphate ⇌ Phosphate + Adenosine in the cytoplasm. Rxn0273, encoded by SCLAV3825.
- H+ + H2O + Adenosine → Ammonium + Inosine in the cytoplasm. Rxn0276, encoded by SCLAV1721 or SCLAV3621 or SCLAV3807 or SCLAV4573 or SCLAV5078.
- Hypoxanthine + Alpha-D-Ribose 1-phosphate ⇌ Phosphate + Inosine in the cytoplasm. Rxn0272, encoded by SCLAV3825.
- ATP C10H12N5O13P3 + Adenosine → H+ + ADP C10H12N5O10P2 + AMP C10H12N5O7P in the cytoplasm. Rxn0396, encoded by SCLAV1374.
- H2O + Adenosine → D-Ribose + Adenine in the cytoplasm. Rxn0806, encoded by SCLAV0522 or SCLAV0523 or SCLAV0524 or SCLAV4473 or SCLAV4474.
- 5-Phospho-alpha-D-ribose 1-diphosphate + Adenine → Diphosphate + AMP C10H12N5O7P in the cytoplasm. Rxn0265, encoded by SCLAV0745 or SCLAV1863.
- Phosphate + Deoxyadenosine ⇌ 2-Deoxy-D-ribose 1-phosphate + Adenine in the cytoplasm. Rxn0270, encoded by SCLAV3825.
- Thymine C5H6N2O2 + 2-Deoxy-D-ribose 1-phosphate ⇌ Phosphate + Thymidine C10H14N2O5 in the cytoplasm. Rxn0237, encoded by SCLAV3797.
- ATP C10H12N5O13P3 + Thymidine C10H14N2O5 → H+ + ADP C10H12N5O10P2 + DTMP C10H13N2O8P in the cytoplasm. Rxn0238, encoded by SCLAV4716.
- 5,10-Methylenetetrahydrofolate + DUMP C9H11N2O8P + FADH2 ⇌ 5,6,7,8-Tetrahydrofolate + DTMP C10H13N2O8P + FAD in the cytoplasm. Rxn0241, encoded by SCLAV4633.
- ATP C10H12N5O13P3 + DTMP C10H13N2O8P ⇌ ADP C10H12N5O10P2 + DTDP C10H13N2O11P2 in the cytoplasm. Rxn0483, encoded by SCLAV2533.
- ATP C10H12N5O13P3 + DTDP C10H13N2O11P2 ⇌ ADP C10H12N5O10P2 + DTTP C10H13N2O14P3 in the cytoplasm. Rxn0242, encoded by SCLAV1778 or SCLAV1882 or SCLAV3080.
- H+ + D-Glucose 1-phosphate + DTTP C10H13N2O14P3 → Diphosphate + DTDPglucose in the cytoplasm. Rxn0547, encoded by SCLAVp1120 or SCLAVp1372.
- DTDPglucose → H2O + DTDP-4-dehydro-6-deoxy-D-glucose in the cytoplasm. Rxn0723, encoded by SCLAV4287 or SCLAVp1121 or SCLAVp1371.
- DTDP-4-dehydro-6-deoxy-D-glucose → DTDP-4-dehydro-6-deoxy-L-mannose in the cytoplasm. Rxn0722, encoded by SCLAV5662 or SCLAVp1110.
- H2O + DTTP C10H13N2O14P3 → H+ + Diphosphate + DTMP C10H13N2O8P in the cytoplasm. Rxn0661, encoded by SCLAV2219.
- H2O + DTMP C10H13N2O8P → Phosphate + Thymidine C10H14N2O5 in the cytoplasm. Rxn0645, encoded by SCLAV3178.
- 4.417 ATP C10H12N5O13P3 + 1.144 DCTP C9H12N3O13P3 + 0.474 DTTP C10H13N2O14P3 + 0.474 DATP C10H12N5O12P3 + 1.144 DGTP C10H12N5O13P3 → 4.174 ADP C10H12N5O10P2 + 3.236 Diphosphate + 4.417 Phosphate + DNA in the cytoplasm. Rxn0952, no gene assigned.
- S Aminomethyldihydrolipoylprotein CH6NS2X + 5,6,7,8-Tetrahydrofolate → Ammonium + Dihydrolipolprotein H2S2X + 5,10-Methylenetetrahydrofolate in the cytoplasm. Rxn0056, encoded by SCLAV4401.
- NAD+ + Dihydrolipolprotein H2S2X → H+ + NADH + Lipoylprotein S2X in the cytoplasm. Rxn0059, encoded by SCLAV1398 or SCLAV3827.
- H+ + Glycine + Lipoylprotein S2X → CO2 + S Aminomethyldihydrolipoylprotein CH6NS2X in the cytoplasm. Rxn0058, encoded by SCLAV0609.
- 5,6,7,8-Tetrahydrofolate + L-Serine ⇌ H2O + Glycine + 5,10-Methylenetetrahydrofolate in the cytoplasm. Rxn0057, encoded by SCLAV3757 or SCLAV4262 or SCLAV4399 or SCLAVp1072.
- ATP C10H12N5O13P3 + Glycine + 5-Phospho-beta-D-ribosylamine ⇌ H+ + ADP C10H12N5O10P2 + Phosphate + N1-(5-Phospho-D-ribosyl)glycinamide in the cytoplasm. Rxn0251, encoded by SCLAV3089 or SCLAV3106.
- 10-Formyltetrahydrofolate + N1-(5-Phospho-D-ribosyl)glycinamide → H+ + 5,6,7,8-Tetrahydrofolate + N2-Formyl-N1-(5-phospho-D-ribosyl)glycinamide in the cytoplasm. Rxn0252, encoded by SCLAV3735.
- ATP C10H12N5O13P3 + H2O + L-Glutamine + N2-Formyl-N1-(5-phospho-D-ribosyl)glycinamide → H+ + ADP C10H12N5O10P2 + L-Glutamate + Phosphate + 2-(Formamido)-N1-(5-phospho-D-ribosyl)acetamidine in the cytoplasm. Rxn0253, encoded by SCLAV3098 and SCLAV3099 and SCLAV3100.
- ATP C10H12N5O13P3 + 2-(Formamido)-N1-(5-phospho-D-ribosyl)acetamidine → 2 H+ + ADP C10H12N5O10P2 + Phosphate + 5-amino-1-(5-phospho-D-ribosyl)imidazole in the cytoplasm. Rxn0254, encoded by SCLAV3106.
- ATP C10H12N5O13P3 + Bicarbonate + 5-amino-1-(5-phospho-D-ribosyl)imidazole → H+ + ADP C10H12N5O10P2 + Phosphate + 5-phosphoribosyl-5-carboxyaminoimidazole in the cytoplasm. Rxn0416, encoded by SCLAV2160 and SCLAV2161.
- 5-amino-1-(5-phospho-D-ribosyl)imidazole-4-carboxylate ⇌ 5-phosphoribosyl-5-carboxyaminoimidazole in the cytoplasm. Rxn0417, encoded by SCLAV2160 and SCLAV2161.
- NAD+ + H2O + 5-amino-1-(5-phospho-D-ribosyl)imidazole → 3 H+ + NADH + 2 Formate + 4-Amino-2-methyl-5-phosphomethylpyrimidine in the cytoplasm. Rxn0441, encoded by SCLAV2863.
- ATP C10H12N5O13P3 + 4-Amino-2-methyl-5-phosphomethylpyrimidine → ADP C10H12N5O10P2 + 2-Methyl-4-amino-5-hydroxymethylpyrimidine diphosphate in the cytoplasm. Rxn0695, encoded by SCLAV4512.
- H+ + 2-Methyl-4-amino-5-hydroxymethylpyrimidine diphosphate + 4-Methyl-5-(2-phosphoethyl)-thiazole → Diphosphate + Thiamin monophosphate in the cytoplasm. Rxn0728, encoded by SCLAV1319.
- ATP C10H12N5O13P3 + Thiamin monophosphate → ADP C10H12N5O10P2 + Thiamine diphosphate in the cytoplasm. Rxn0727, encoded by SCLAV4511.
- H+ + 2-Oxoglutarate + Thiamine diphosphate → CO2 + Succinate semialdehyde-thiamin diphosphate anion in the cytoplasm. Rxn0939, encoded by SCLAV4132.
- Isochorismate + Succinate semialdehyde-thiamin diphosphate anion → Pyruvate + Thiamine diphosphate + 2-Succinyl-6-hydroxy-2,4-cyclohexadiene-1-carboxylate in the cytoplasm. Rxn0934, no gene assigned.
- 2-Succinyl-6-hydroxy-2,4-cyclohexadiene-1-carboxylate → H2O + O-Succinylbenzoate in the cytoplasm. Rxn0935, no gene assigned.
- ATP C10H12N5O13P3 + CoA + O-Succinylbenzoate → Diphosphate + AMP C10H12N5O7P + O-Succinylbenzoyl-CoA in the cytoplasm. Rxn0936, no gene assigned.
- O-Succinylbenzoyl-CoA → CoA + 1,4-Dihydroxy-2-naphthoate in the cytoplasm. Rxn0937, no gene assigned.
- H+ + 2 Pyruvate → CO2 + alac_S in the cytoplasm. Rxn0159, encoded by SCLAV1934 or SCLAV4438 or SCLAV4439.
- H+ + NADPH + alac_S ⇌ NADP+ + (R)-2,3-Dihydroxy-3-methylbutanoate in the cytoplasm. Rxn0160, encoded by SCLAV4440.
- (R)-2,3-Dihydroxy-3-methylbutanoate → H2O + 3-Methyl-2-oxobutanoate in the cytoplasm. Rxn0161, encoded by SCLAV1088 or SCLAV2367.
- H+ + Lipoamide C8H15NOS2 + 3-Methyl-2-oxobutanoate → CO2 + iblipo in the cytoplasm. Rxn0045, encoded by SCLAV1401 and SCLAV1613 and SCLAV2977 and SCLAV2978 and SCLAV2997 and SCLAV2998.
- CoA + iblipo → Dihydrolipoamide C8H17NOS2 + Isobutyryl-CoA in the cytoplasm. Rxn0046, encoded by SCLAV2979 or SCLAV2999 or SCLAV0456.
- NAD+ + Dihydrolipoamide C8H17NOS2 → H+ + NADH + Lipoamide C8H15NOS2 in the cytoplasm. Rxn0094, encoded by SCLAV1398 or SCLAV3827.